ER Stress in Xenobiotic-Induced Liver Diseases and Hepatotoxicity
Role of ER Stress in Xenobiotic-Induced Liver Diseases and Hepatotoxicity. Yujing Zhang, et al. Oxid Med Cell Longev. 2022;2022:4640161. PMC9652065, F1

ER stress is related to cell fate in liver diseases. The accumulation of unfolded and/or misfolded proteins could activate UPR. The activation of UPR overcomes disadvantageous effects and restores ER homeostasis via several prosurvival mechanisms, including inhibiting the synthesis of proteins, increasing protein folding or posttranslational modification abilities, and degradation of unfolded or misfolded proteins by the ERAD system. On the contrary, there are some factors or pathway related to ER stress-mediated cell death, including the translation of GADD34 and CHOP, RIDD, and IRE1-activated p38 and JNK signaling.
